# Ether (JP18/USP)
KEGG drug D01772
Also called: Diethyl ether

## Properties
Formula: C4H10O
Exact mass: 74.0732
Mol weight: 74.12

## Efficacy
Anesthetic (inhalation)

## Class
Neuropsychiatric agent
DG02030  Anesthetics
DG02027  General anesthetics
DG02028  Inhalational anaesthetics

## Classification
Anatomical Therapeutic Chemical (ATC) classification > N NERVOUS SYSTEM > N01 ANESTHETICS > N01A ANESTHETICS, GENERAL > N01AA Ethers > N01AA01 Diethyl ether
Drug groups > Neuropsychiatric agent > DG02030  Anesthetics > DG02027  General anesthetics > DG02028  Inhalational anaesthetics
Drugs listed in the Japanese Pharmacopoeia > Chemicals

## Comment
Same as: C13240
ATC code: N01AA01

## Cross-references
CAS: 60-29-7
PubChem: 7848835
PDB-CCD: ETZ[PDBj]
LigandBox: D01772
NIKKAJI: J1.925I
